Caption: JPT2 deficiency inhibits trophoblast functions via the JNK signaling pathway and reprograms macrophage polarization, leading to RSA. On the one hand, JPT2 deficiency inhibited trophoblast adhesion, migration, and invasion by inhibiting the JNK/ACKR3 axis. On the other hand, the lack of JPT2 in trophoblasts contributed to M1 macrophage polarization by promoting the accumulation of citrate and ROS via inhibition of the JNK/IL‐6 axis, which subsequently affected the trophoblast functions. Cs: Citrate synthase.
Paper: JPT2 Affects Trophoblast Functions and Macrophage Polarization and Metabolism, and Acts as a Potential Therapeutic Target for Recurrent Spontaneous Abortion. Xin Chen, et al. Adv Sci (Weinh). 2024 Apr;11(16):2306359. PMC11040346, F9
Pathway figure: JPT2 Affects Trophoblast Functions and Macrophage Polarization and Metabolism, and Acts as a Potential Therapeutic Target for Recurrent Spontaneous Abortion
